Pathway figure: Adrenergic neurons modulate antitumour immunity
Paper: Neuro-immune cross-talk in cancer. Moran Amit, et al. Nat Rev Cancer. 2025 Aug;25(8). PMC13142818, F2
Candidate Homo sapiens genes, from OCR of the figure and alias matching: TAM, AR, CD4, ADORA2A, GPR65

Caption: a, In mouse syngeneic models of melanoma, sympathetic nerves release catecholamines that stimulate β1-adrenergic receptors (β1-ARs) on CD8+ T cells, leading to increased T cell exhaustion and accelerated tumour growth. Blocking this pathway with β-blockers such as atenolol reduces T cell exhaustion and enhances responses to immune checkpoint inhibitors (ICIs)100. b, Tumour-associated macrophages (TAMs) and myeloid-derived suppressor cells (MDSCs) express α2-adrenergic receptors (α2-ARs). When an agonist activates these receptors, adenylate cyclase (AC) is inhibited, thereby blocking the immunosuppressive cAMP–cAMP response element-binding protein (CREB) signalling pathway. Consequently, TAMs become more effective at stimulating antitumour CD4+ and CD8+ T cells, whereas MDSCs undergo apoptosis, collectively enhancing antitumour immunity94. c, Hypoxia in the tumour microenvironment (TME) induces the release of signalling molecules such as adenosine, prostaglandins (prostaglandin E2 (PGE2)) and catecholamines. These molecules bind to Gαs-coupled G-protein-coupled receptors (GPCRs) (for example, adenosine A2a receptor (ADORA2A), prostaglandin E receptor (EP) and β-AR), activating cAMP–protein kinase A (PKA) pathways. This activation promotes T cell exhaustion, characterized by impaired cytokine production (interleukin-2 (IL-2), interferon-γ (IFNγ), tumour necrosis factor (TNF)) and reduced cytotoxic activity. Gαs-coupled GPCR signalling diminishes T cell-mediated cytotoxicity and enables tumour cells to evade immune responses74
